MNXR182158: zeta-carotene desaturase

Reaction: ubiquinol-9 (MNXM1094084) + 7,7',9,9'-tetra-cis-lycopene (MNXM1094326) = ubiquinone-9 (MNXM1363635) + 7,9,9'-tri-cis-neurosporene (MNXM1370533)
Mass and charge balanced.
Compounds:
- ubiquinol-9 (MNXM1094084; chebi:84424), C54H84O4, charge 0, SMILES COC1=C(O)C(C)=C(C/C=C(\C)CC/C=C(\C)CC/C=C(\C)CC/C=C(\C)CC/C=C(\C)CC/C=C(\C)CC/C=C(\C)CC/C=C(\C)CCC=C(C)C)C(O)=C1OC
- 7,7',9,9'-tetra-cis-lycopene (MNXM1094326; chebi:62466), C40H56, charge 0, SMILES CC(C)=CCC/C(C)=C/C=C\C(C)=C/C=C/C(C)=C/C=C/C=C(C)/C=C/C=C(C)\C=C/C=C(\C)CCC=C(C)C
- ubiquinone-9 (MNXM1363635; chebi:18160), C54H82O4, charge 0, SMILES COC1=C(OC)C(=O)C(C/C=C(\C)CC/C=C(\C)CC/C=C(\C)CC/C=C(\C)CC/C=C(\C)CC/C=C(\C)CC/C=C(\C)CC/C=C(\C)CCC=C(C)C)=C(C)C1=O
- 7,9,9'-tri-cis-neurosporene (MNXM1370533; chebi:62463), C40H58, charge 0, SMILES CC(C)=CCC/C(C)=C/C=C\C(C)=C/C=C/C(C)=C/C=C/C=C(C)/C=C/C=C(/C)CC/C=C(\C)CCC=C(C)C

The same reaction in each source database:
- ModelSEED rxn37061 (zeta-carotene desaturase; 9,9'-dicis-zeta-carotene desaturase; 9,9'-dicis-zeta-corotene:quinone oxidoreductase; RXN-11357.c.metaexp.CPD-9957_UBIQUINONE-9; ZDS): Ubiquinone-9 + 7,9,9'-tricis-Neurosporene = 7,9,7',9'-Tetra-cis-lycopene + ubiquinol(9)
